Lipid A disaccharide (cpd03002) in ModelSEED biochemistry

formula C68H127N2O20P, charge -2, mass 1323.0; SMILES CCCCCCCCCCC[C@@H](O)CC(=O)N[C@H]1[C@H](OC[C@H]2O[C@H](OP(=O)([O-])[O-])[C@H](NC(=O)C[C@H](O)CCCCCCCCCCC)[C@@H](OC(=O)C[C@H](O)CCCCCCCCCCC)[C@@H]2O)O[C@H](CO)[C@@H](O)[C@@H]1OC(=O)C[C@H](O)CCCCCCCCCCC; InChIKey HLDJGHAAKRKPAV-QDORLFPLSA-L

Synonyms: 2'-3'-diacyl-GlcN(beta-1'-6)2,3-diacyl-GlcN-1-P; 2,3,2',3'-Tetrakis(3-hydroxytetradecanoyl)-D-glucosaminyl-1,6-beta- D-glucosamine 1-phosphate; 2,3,2',3'-tetrakis(3-hydroxymyristoyl)-D-glucosaminyl-1,6-alpha-D-glucosamine 1-phosphate; 2,3,2',3'-tetrakis(3-hydroxytetradecanoyl)-alpha-D-glucosaminyl-1,6-beta-D-glucosamine 1-phosphate dianion; 2,3-Bis(3-hydroxytetradecanoyl)-D-glucosaminyl-1,6-beta-D-2,3-bis(3- hydroxytetradecanoyl)-beta-D-glucosaminyl 1-phosphate; 2,3-Bis(3-hydroxytetradecanoyl)-D-glucosaminyl-1,6-beta-D-2,3-bis(3-hydroxytetradecanoyl)-beta-D-glucosaminyl 1-phosphate; 2,3-Bis-(3-hydroxytetradecanoyl)-D-glucosaminyl-(beta-D-1,6)-2,3- bis(3-hydroxy-tetradecanoyl)-D-glucosaminyl beta-phosphate; 2,3-Bis-(beta-hydroxymyristoyl)-D-glucosaminyl-(beta-D-1,6)-2,3- bis(beta-hydroxymyristoyl)-D-glucosaminyl beta-phosphate

KEGG C04932; MetaCyc BISOHMYR-GLC; ChEBI 58466; BiGG lipidAds

Formed in:
- UDP-2,3-bis(3-hydroxytetradecanoyl)glucosamine + Lipid X <=> UDP + H+ + Lipid A disaccharide (rxn03159, EC 2.4.1.182)
- UDP-2,3-bis(3-hydroxytetradecanoyl)glucosamine + 2,3-Bis(3-hydroxytetradecanoyl)-beta-D-glucosaminyl 1-phosphate <=> UDP + 2 H+ + Lipid A disaccharide (rxn30036, EC 2.4.1.182)
Consumed in:
- ATP + Lipid A disaccharide <=> ADP + H+ + Lipid IV(A) (rxn03181, EC 2.7.1.130)
- CMP-KDO + Lipid A disaccharide => CMP + H+ + KDO-lipid IV(A) (rxn08953)
- Lipid A disaccharide + CMP-8-amino-3,8-dideoxy-D-manno-oct-2-ulosonic acid <=> CMP + H+ + Kdo8N-lipid IV(A) (rxn13725)